One subsystem of iIT341, a genome-scale metabolic model of Helicobacter pylori 26695: 2 reactions and 1 gene.

1. L-glutamate 5-semialdehyde dehydratase (spontaneous)
   L-Glutamate 5-semialdehyde <=> 1-Pyrroline-5-carboxylate + H2O + H+  (cytosol)

2. Pyrroline-5-carboxylate reductase, EC 1.5.1.2
   1-Pyrroline-5-carboxylate + 2 H+ + Nicotinamide adenine dinucleotide phosphate - reduced => Nicotinamide adenine dinucleotide phosphate + L-Proline  (cytosol)
   Genes: HP1158

Subsystem: Proline Biosynthesis